Possible Homo sapiens genes, matched automatically to the figure's text: CD38, NMNAT2, NMNAT1, NMNAT3, NAMPT, NNMT, NRK

Caption: NAD+ biosynthesis, consumption and salvage pathways. The intracellular NAD+ pool consists of both oxidized (NAD+) and reduced (NADH) forms. Electrons derived from substrate catabolism are carried by NADH and used for oxidative phosphorylation and biosynthetic reactions. NAD+ also functions as a co-substrate for sirtuins, ADP-ribose transferases, and cyclic ADP-ribose synthases (CD38). Eukaryotes synthesize NAD+ from the amino acid tryptophan via the de novo pathway or NAD+ can be salvaged from nicotinamide (NAM) and converted into nicotinamide mononucleotide (NMN) by nicotinamide phosphoribosyltransferase (Nampt). NMN can also be generated by the phosphorylation of NR by nicotinamide riboside kinase (Nrk).
Paper: Raising NAD in heart failure: time to translate?. Matthew A. Walker, et al. Circulation. ;137(21):2274-2277. PMC5967641, F1
Pathway figure: NAD+ biosynthesis, consumption and salvage pathways
